EC 1.14.11.80: methylcytosine dioxygenase

Reaction catalysed:
- a 5-methyl-2'-deoxycytidine in DNA + 2-oxoglutarate + O2 = a 5-hydroxymethyl-2'-deoxycytidine in DNA + succinate + CO2
- a 5-hydroxymethyl-2'-deoxycytidine in DNA + 2-oxoglutarate + O2 = a 5-formyl-2'-deoxycytidine in DNA + succinate + CO2 + H2O
- a 5-formyl-2'-deoxycytidine in DNA + 2-oxoglutarate + O2 = a 5-carboxyl-2'-deoxycytidine in DNA + succinate + CO2 + H(+)
Comments:
- The TET proteins mediate iterative oxidation of 5-methylcytosine in DNA (5mc) to 5-hydroxymethylcytosine (5hmC), 5-formylcytosine (5fC), and 5-carboxylcytosine (5caC).
- 5fC and 5caC are recognized by EC 3.2.2.29, which excises them, leaving an apyrimidinic site.
- Coupled with the base excision repair (BER) pathway, these activities result in a cytosine demethylation pathway.
- Formerly EC 1.14.11.n2.
Class: Oxidoreductases (EC 1.-.-.-) > Acting on paired donors, with incorporation or reduction of molecular oxygen. The oxygen incorporated need not be derived from O2 (EC 1.14.-.-) > With 2-oxoglutarate as one donor, and incorporation of one atom each of oxygen into both donors (EC 1.14.11.-)
Rhea reactions: a 5-methyl-2'-deoxycytidine in DNA + 2-oxoglutarate + O2 = a 5-hydroxymethyl-2'-deoxycytidine in DNA + succinate + CO2 (RHEA:52636); a 5-hydroxymethyl-2'-deoxycytidine in DNA + 2-oxoglutarate + O2 = a 5-formyl-2'-deoxycytidine in DNA + succinate + CO2 + H2O (RHEA:53828); a 5-formyl-2'-deoxycytidine in DNA + 2-oxoglutarate + O2 = a 5-carboxyl-2'-deoxycytidine in DNA + succinate + CO2 + H(+) (RHEA:53832)
Cofactors recorded on its proteins: Fe(2+) (11), Zn(2+) (10)

Swiss-Prot proteins (11 in 6 organisms):
- Drosophila melanogaster (Fruit fly): Tet (M9NEY8)
- Homo sapiens (Human): TET1 (Q8NFU7), TET2 (Q6N021), TET3 (O43151)
- Mus musculus (Mouse): Tet1 (Q3URK3), Tet2 (Q4JK59), Tet3 (Q8BG87)
- Naegleria gruberi (Amoeba): TET1 (D2W6T1)
- Xenopus laevis (African clawed frog): tet3-a (A0A1L8GSA2), tet3-b (K9JHZ4)
- Xenopus tropicalis (Western clawed frog) (Silurana tropicalis): tet3 (A0JP82)
